MNXR175584: MYRPALMTRAN-RXN.c

Reaction: (9Z)-hexadecenoyl-(Kdo)2-lipid IVA (E. coli) + O-(S-tetradecanoylpantetheine-4'-phosphoryl)-L-serine residue = ((9Z)-hexadecenoyl-tetradecanoyl)-(Kdo)2-lipid A + ACP
Not balanced or not checked.
EC numbers: 2.3.1.-

The same reaction in each source database:
- ModelSEED rxn20225 (MYRPALMTRAN-RXN.c): KDO2-(palmitoleoyl)-lipid IVA + Myristoyl-ACPs = ACP + cold adapted KDO(2)-lipid (A)
- ModelSEED rxn20226 (MYRPALMTRAN-RXN.p): KDO2-(palmitoleoyl)-lipid IVA + Myristoyl-ACPs = ACP + cold adapted KDO(2)-lipid (A)
